Pathway figure: Known and recovered GRN for cell cycle pathway in yeast Saccharomyces cerevisiae
Paper: Stable Gene Regulatory Network Modeling From Steady-State Data . Joy Edward Larvie, et al. Bioengineering (Basel). 2016 Jun;3(2):12. PMC5597136, F4
Candidate Homo sapiens genes, from OCR of the figure and alias matching: FAR1, CLN3, CDC20, CDC6

Caption: Known and recovered GRN for cell cycle pathway in yeast Saccharomyces cerevisiae. (a) target pathways of the 14 genes. CDC28 associates with cyclin CLN3 at the start of mitosis to cause the activation of SBF (SWI4/SWI6) and MBF (MBP1/SWI6), promoting the transcription of CLN1, CLN2. At G1 phase CDC28 associates with G1-cyclins CLN1 to CLN3, while B-type cyclins CLB1 to CLB6 regulate CDC28 during S, G2, and M phases. CLN1 and CLN2 interacting with CDC28 promote activation of B-type cyclin associated Cyclin-dependent kinase (CDK), which drives DNA replication and entry into mitosis. Adapted from []. (b) recovered yeast cell cycle pathway. The arrows show the direction of regulation. Some key regulations like activation (positive regulation) of the SBF (SWI4/SWI6) and MBF (MBP1/SWI6) complexes by the starter complex (CDC28/CLN3) are recovered.
